fluroxene
Canis lupus familiaris, Comparative Toxicogenomics Database, MeSH C084587

Effects on cell and tissue processes:
- fluroxene inhibits the reaction [Oxygen deficiency results in increased vasoconstriction], in Lung (PMID 1190522)
- fluroxene inhibits the reaction [Oxygen deficiency results in increased vasoconstriction], in Lung, Blood Vessels (PMID 13682)
